Pathway of the enzymatic synthesis of the bacterial glycoprotein heptasaccharide from UDP-GlcNAc by enzymes of the general protein glycosylation locus in C
In vitro biosynthesis of UDP-N,N′-diacetylbacillosamine by enzymes of the Campylobacter jejuni general protein glycosylation system. Nelson B. Olivier, et al. Biochemistry. ;45(45):13659-13669. PMC2542654, F1

Pathway of the enzymatic synthesis of the bacterial glycoprotein heptasaccharide from UDP-GlcNAc by enzymes of the general protein glycosylation locus in C. jejuni. Enlarged is a detailed view of the pathway for UDP-Bac2,4diNAc synthesis.
